# HcpR regulon

Organism: Clostridium novyi NT
Source: RegPrecise 3
Regulator type: Transcription factor
Regulation mode: activator
Size: 3 genes in 3 operons
Method: comparative genomics reconstruction; positions are relative to the first gene's start codon

Regulated operons:
Operon hcpR
  Site: ATGTAACCTAAGTTACCA at -63 (score 5.5)
  hcpR (NT01CX_0590): Nitric oxide-resposive transcriptional regulator HcpR, Crp family
Operon hcp
  Site: TGGTAACATAAGTTACAT at -100 (score 5.8)
  hcp (NT01CX_0591): Hydroxylamine reductase (EC 1.7.-.-)
Operon frdX
  Site: TGGTAACTTAGGTTACAT at -89 (score 5.5)
  frdX (NT01CX_0589): 4Fe-4S ferredoxin iron-sulfur binding domain protein

Biological process: Nitrosative stress response
Effector: Nitric oxide
Regulator family: CRP
Regulator locus tag: NT01CX_0590
Regulog: HcpR - Clostridia-1
